Organism: Saccharomyces cerevisiae S288C
Assembly: Heterodimer

Components:
ISW1 (ISWI chromatin-remodeling complex ATPase ISW1, UniProt P38144), 1 copy
IOC3 (ISWI one complex protein 3, UniProt P43596), 1 copy

EC: 3.6.1
PDB structures: 2y9y
Evidence: physical interaction evidence used in manual assertion (ECO:0000353); intact:EBI-1250694
References: PMID 17283061, PMID 21525927

Complex: ISW1a chromatin remodeling complex
Complex Portal accession: CPX-637
Also called: ISW1a complex; Imitation switch complex 1a; ISW1a chromatin-remodeling complex.

ATP-dependent chromatin remodeling complex which modulates the structure of chromatin to regulate a variety of cellular processes, including DNA replication, repair, chromosome segregation and transcription. Slides mononucleosomes from the end to the center of DNA and requires the flexible, acidic patch of the histone H4 tail to efficiently dock its translocase on the nucleosome, for stimulating the ATPase activity and inducing nucleosome mobility. Positions histone octamers in dinucleosomes more specifically than in mononucleosomes. Regularly spaces nucleosomes in vitro every 175 bp. ISW1a bound to 33 bp of extranucleosomal DNA at both entry/exit sites is in an inactive conformation, it becomes activated on binding to extranucleosomal DNA at only one entry/exit site. ISW1a bound to only one extranucleosomal DNA makes a stable contact with nucleosomal DNA two helical turns from the dyad axis, and this interaction is lost when ISW1a is bound to extranucleosomal DNA at both entry/exit sites. Required for the transcriptional repression of a number of genes, this set differs from those repressed by ISW1b (CPX-636) with which it shares a catalytic subunit.

Properties: ISW1 binds two nucleosomes simultaneously to set the length of linker DNA between them.

Gene Ontology: Isw1 complex (GO:0016587); chromatin remodeling (GO:0006338); DNA-dependent ATPase activity (GO:0008094); DNA binding (GO:0003677); ATP binding (GO:0005524); regulation of transcription, DNA-templated (GO:0006355); ATPase-dependent chromatin remodeler activity (GO:0140658)